The Acyl Protein Thioesterase (APTE) Family (TC 8.A.161)

Transporter Classification Database family. Class 8: Accessory Factors Involved in Transport; subclass 8.A: Auxiliary transport proteins.

The Acyl Protein Thioesterase (APTE) Family These enzymes hydrolyze fatty acids from S-acylated cysteine residues in proteins (Lin and Conibear 2015), and have depalmitoylating activity towards a variety of acylated proteins. S-Acylation, the reversible post-translational lipid modification of proteins, is important for control of the properties and functions of ion channels and other polytopic transmembrane proteins. McClafferty et al. 2020 showed that ABHD17a (alpha/beta-hydrolase domain-containing protein 17a) deacylates the stress-regulated exon domain of large conductance voltage- and calcium-activated potassium (BK) channels, inhibiting channel activity independently of effects on channel surface expression. ABHD17a (310 aas and 1 N-terminal TMS) deacylates BK channels in a site-specific manner because it has no effect on the S-acylated S0-S1 domains conserved in all BK channels that controls membrane trafficking and is deacylated by the acyl protein thioesterase Lypla1. Thus, distinct S-acylated domains in the same polytopic transmembrane protein can be regulated by different acyl protein thioesterases, revealing mechanisms for generating both specificity and diversity for these enzymes to control the properties and functions of ion channels (McClafferty et al. 2020). This family has two TC #s, the other being 4.C.3, and the ABHD17a thioesterase has TC#s 8.A.161.1.1 and.4.C.3.2.1.